# cis,cis-4-Hydroxymuconic semialdehyde
KEGG compound C06603
Also called: 4-Hydroxymuconic semialdehyde

Properties
* Formula: C6H6O4
* Exact mass: 142.0266
* Mol weight: 142.11

Reactions
* cis,cis-4-Hydroxymuconic semialdehyde + NAD+ + H2O <=> 2-Maleylacetate + NADH + H+ (R05236, EC 1.2.1.61)
* Hydroquinone + Oxygen <=> cis,cis-4-Hydroxymuconic semialdehyde (R05246, EC 1.13.11.66)

Pathways
* Chlorocyclohexane and chlorobenzene degradation (map00361)
* Microbial metabolism in diverse environments (map01120)

Cross-references
* PubChem: 8829
* ChEBI: 18301
* NIKKAJI: J2.762.479K
